Organism: Salmonella newport (strain SL254)

Sub-pathway: 4-aminobutanal from putrescine (transaminase route)
Step 1 of 1: Putrescine aminotransferase, gene patA (SNSL254_A3479), UniProt B4T688, EC 2.6.1.82, 2.6.1.29
  an alkane-alpha,omega-diamine + 2-oxoglutarate => an omega-aminoaldehyde + L-glutamate [RHEA:18217]
  putrescine + 2-oxoglutarate => 1-pyrroline + L-glutamate + H2O [RHEA:12268]
  cadaverine + 2-oxoglutarate => 5-aminopentanal + L-glutamate [RHEA:61624]
  Cofactors: pyridoxal 5'-phosphate
  Evidence for the pathway: by sequence model

Pathway: putrescine degradation (amine and polyamine degradation) in Salmonella newport (strain SL254).
